Organism: Homo sapiens

Regulation collected from pathway and interaction resources:
Signalling regulators without a cited paper, each activates [this complex]: PRKAA1+PRKAA2 [KEGG-MEDICUS]

Intercellular roles and location: intracellular

Target: TBC1D7+TSC1+TSC2
Identifier: complex of P49815_Q92574_Q9P0N9